F5: innate immunity interactions
Curated in InnateDB. Organism: Homo sapiens.

- Complex of 103 interactors (physical association). anti bait coimmunoprecipitation, peripheral blood, PMID 22278372